validone-7-phosphate (cpd25782) in ModelSEED biochemistry

formula C7H11O8P, charge -2, mass 256.0; SMILES O=C1C[C@H](COP(=O)([O-])[O-])[C@@H](O)[C@H](O)[C@H]1O; InChIKey TWEGOAYSXFKLRS-UMWONPOSSA-L

Synonyms: [(1R,2R,3S,4R)-2,3,4-trihydroxy-5-oxocyclohexyl]methyl phosphate; validone 7-phosphate

MetaCyc CPD-9668; ChEBI 111523

Formed in:
- ATP + validone <=> ADP + H+ + validone-7-phosphate (rxn25390)
- validoxylamine A => valienone-7-phosphate + validone-7-phosphate (rxn25392)
Consumed in:
- validone-7-phosphate => 2 H+ + valienone-7-phosphate (rxn25391)
- L-Glutamate + validone-7-phosphate <=> 2-Oxoglutarate + validamine 7-phosphate (rxn45255, EC 2.6.1.M1)
- NAD + validone-7-phosphate <=> NADH + H+ + valienone-7-phosphate (rxn46219)